selonsertib
Homo sapiens, Comparative Toxicogenomics Database, MeSH C000654501

Interactions in context:
- selonsertib inhibits the reaction [Arsenic Trioxide results in increased expression of HSPA5 protein] (PMID 34560123)
- selonsertib inhibits the reaction [Arsenic Trioxide results in increased phosphorylation of MAPK8 protein] (PMID 34560123)
- selonsertib inhibits the reaction [bisphenol A results in increased phosphorylation of MAPK8 protein] (PMID 33039870)

Effects on cell and tissue processes:
- selonsertib inhibits the reaction [bisphenol A results in increased positive regulation of apoptotic process], in Granulosa Cells (PMID 33039870)
